Caption: The effect of Ang II and kynurenine pathway on vascular tonicity and blood pressure. Ang II stimulates Ang II type 1 receptor on VSMCs, which is a G protein-coupled receptor. G protein activates phospholipase C, leading to IP3 production from membrane phospholipids. IP3 opens the Ca2+ channels on sarcoplasmic reticulum membrane and increases cytoplasmic Ca2+ concentration. In addition, Ang II type 1 receptor stimulation leads to inhibition of guanylate cyclase, downregulation of BKCa and extracellular Ca2 influx. In the endothelial cells, Ang II upregulates IDO and activates kynurenine pathway. Kynurenine metabolites, particularly kynurenine itself and xanthurenic acid, activate guanylate cyclase and adenylate cyclase. Guanylate cyclase converts GTP into cGMP, thereby activating PKG. PKG activates K+ channels and leads to VSMCs hyperpolarization and relaxation. Furthermore, kynurenine pathway can enhance eNOS function in endothelial cells to lower blood pressure. In addition to its hypertensive effects, Ang II activates kynurenine pathway, which acts as a counter-regulatory mechanism. Pharmacological augmentation of kynurenine pathway or attenuation of Ang II signaling pathway helps to lower blood pressure. In addition, overactivation of kynurenine pathway in the absence of increased concentrations of Ang II such as those observed in sepsis leads to hypotension. Interestingly, inflammatory response and increased concentration of hydrogen peroxide can lead to cis-WOOH production as a by-product of kynurenine pathway in the endothelial cells. Cis-WOOH can readily activate PKG1α, induce vasorelaxation and decrease blood pressure.
Paper: The Footprint of Kynurenine Pathway in Cardiovascular Diseases. Moein Ala, et al. Int J Tryptophan Res. 2022;15:11786469221096643. PMC9248048, F2
Pathway figure: Footprint of Kynurenine Pathway in Cardiovascular Diseases
